A compound

[Properties]
* Formula: C12H8Cl6
* Exact mass: 361.8757
* Mol weight: 364.90

[Classification]
* Endocrine disrupting compounds > Pesticides and herbicides > Organochlorine pesticides
* Pesticides > Obsolete pesticides > Insecticides > Organochlorine insecticides

Name of this compound: Aldrin
KEGG compound C07552

[Cross-references]
* CAS: 309-00-2
* PubChem: 9755
* ChEBI: 2564
* NIKKAJI: J43.362D
